# ATF4
Organism: Homo sapiens

Complexes listed under this subunit:
- ATF4-CREB1 complex: CREB1, ATF4 [CORUM, ComplexPortal; PMID 14755292, 23661758, 28186491, 12871976]
- bZIP transcription factor complex, ATF3-ATF4: ATF3, ATF4 [ComplexPortal; PMID 14755292, 23661758, 28186491]
- bZIP transcription factor complex, ATF4-ATF4: ATF4 x2 [ComplexPortal; PMID 28566324, 14755292, 23661758, 28186491]
- bZIP transcription factor complex, ATF4-MAF: MAF, ATF4 [ComplexPortal; PMID 28566324, 14755292, 23661758, 28186491]
- bZIP transcription factor complex, ATF4-BATF: ATF4, BATF [ComplexPortal; PMID 28566324, 14755292, 23661758, 28186491]
- bZIP transcription factor complex, ATF4-NFE2: ATF4, NFE2 [ComplexPortal; PMID 28566324, 14755292, 23661758, 28186491]
- bZIP transcription factor complex, ATF1-ATF4: ATF1, ATF4 [ComplexPortal; PMID 14755292, 23661758, 28186491, 12871976]
- bZIP transcription factor complex, ATF4-JUNB: JUNB, ATF4 [ComplexPortal; PMID 28566324, 14755292, 23661758, 28186491]
- bZIP transcription factor complex, ATF4-MAFB: ATF4, MAFB [ComplexPortal; PMID 28566324, 14755292, 23661758, 28186491]
- bZIP transcription factor complex, ATF4-CEBPG: ATF4, CEBPG [ComplexPortal; PMID 28566324, 14755292, 23661758, 28186491]
- bZIP transcription factor complex, ATF4-FOSL1: FOSL1, ATF4 [ComplexPortal; PMID 28566324, 14755292, 23661758, 28186491]
- bZIP transcription factor complex, ATF4-BATF2: ATF4, BATF2 [ComplexPortal; PMID 28566324, 14755292, 23661758, 28186491]
- bZIP transcription factor complex, ATF4-DDIT3: ATF4, DDIT3 [ComplexPortal; PMID 28566324, 14755292, 23661758, 28186491]
- bZIP transcription factor complex, ATF4-CEBPE: ATF4, CEBPE [ComplexPortal; PMID 28566324, 14755292, 23661758, 28186491]
- bZIP transcription factor complex, ATF4-CEBPA: ATF4, CEBPA [ComplexPortal; PMID 28566324, 14755292, 23661758, 28186491]
- bZIP transcription factor complex, ATF4-BATF3: ATF4, BATF3 [ComplexPortal; PMID 28566324, 14755292, 23661758, 28186491]
- bZIP transcription factor complex, ATF4-CREB3: CREB3, ATF4 [ComplexPortal; PMID 28566324, 14755292, 23661758, 28186491]
- bZIP transcription factor complex, ATF4-NFE2L2: ATF4, NFE2L2 [ComplexPortal; PMID 28566324, 14755292, 23661758, 28186491]
- bZIP transcription factor complex, ATF4-CEBPD: ATF4, CEBPD [ComplexPortal; PMID 20102225, 23661758, 14755292, 28186491, 28566324]
- bZIP transcription factor complex, ATF4-NFE2L1: ATF4, NFE2L1 [ComplexPortal; PMID 20102225, 23661758, 14755292, 28186491, 28566324]
- bZIP transcription factor complex, ATF4-CREBZF: ATF4, CREBZF [ComplexPortal; PMID 23661758, 16343488, 14755292, 28186491, 28566324]
- bZIP transcription factor complex, ATF4-NFE2L3: ATF4, NFE2L3 [ComplexPortal; PMID 20102225, 23661758, 14755292, 28186491, 28566324]
- bZIP transcription factor complex, ATF4-CEBPB: CEBPB, ATF4 [ComplexPortal, hu.MAP3; PMID 20102225, 23661758, 14755292, 28186491, 28566324]